Pathway: L-lysine biosynthesis via AAA pathway
Organism: Saccharolobus solfataricus (strain ATCC 35092 / DSM 1617 / JCM 11322 / P2) (Sulfolobus solfataricus)

Class: Amino-acid biosynthesis

Member: Alpha-aminoadipate/glutamate carrier protein LysW, gene lysW (SSO5317), UniProt Q980W8
  Function: Carrier protein that bears the covalently bound substrates for arginine and lysine biosynthesis; bound L-glutamate is sequentially converted to L-ornithine, while bound alpha-aminoadipate (AAA) is sequentially converted to L-lysine.
Regulator: HTH-type transcriptional regulator LysM, gene lysM (SSO0157), UniProt Q980W9
  Location: Cytoplasm
  Function: In the absence or at low concentrations of lysine, activates the biosynthesis of this amino acid via the alpha-aminoadipate (AAA) pathway.

Sub-pathway: L-alpha-aminoadipate from 2-oxoglutarate
Step 1 of 5: Homocitrate synthase, gene SSO0977, UniProt Q97ZE0, EC 2.3.3.14
  acetyl-CoA + 2-oxoglutarate + H2O => (2R)-homocitrate + CoA + H(+) [RHEA:12929]
  Cofactors: Mg(2+), Mn(2+)
  Function: Catalyzes the aldol-type condensation of 2-oxoglutarate with acetyl-CoA to yield homocitrate. Carries out the first step of the alpha-aminoadipate (AAA) lysine biosynthesis pathway.
  Evidence for the pathway: by similarity

Sub-pathway: L-lysine from L-alpha-aminoadipate (Thermus route)
Step 1 of 5: Alpha-aminoadipate--LysW ligase LysX, gene lysX (SSO0159), UniProt Q7SI95, EC 6.3.2.43
  [amino-group carrier protein]-C-terminal-L-glutamate + L-2-aminoadipate + ATP = [amino-group carrier protein]-C-terminal-N-(1,4-dicarboxybutan-1-yl)-L-glutamine + ADP + phosphate + H(+) [RHEA:41940]
  Cofactors: Mg(2+)
Step 2 of 5: [LysW]-aminoadipate/[LysW]-glutamate kinase, gene lysZ (SSO0156), UniProt Q980X0, EC 2.7.2.17, 2.7.2.19
  [amino-group carrier protein]-C-terminal-N-(1,4-dicarboxybutan-1-yl)-L-glutamine + ATP = [amino-group carrier protein]-C-terminal-N-(1-carboxy-5-phosphooxy-5-oxopentan-1-yl)-L-glutamine + ADP [RHEA:41944]
  [amino-group carrier protein]-C-terminal-gamma-(L-glutamyl)-L-glutamate + ATP = [amino-group carrier protein]-C-terminal-gamma-(5-phospho-L-glutamyl)-L-glutamate + ADP [RHEA:52632]
  Location: Cytoplasm
  Evidence for the pathway: curator inference (PMID:12042311)
Step 3 of 5: [LysW]-L-2-aminoadipate/[LysW]-L-glutamate phosphate reductase, gene lysY (SSO0155), UniProt Q980X1, EC 1.2.1.103, 1.2.1.106
  [amino-group carrier protein]-C-terminal-N-(1-carboxy-5-oxopentan-1-yl)-L-glutamine + phosphate + NADP(+) = [amino-group carrier protein]-C-terminal-N-(1-carboxy-5-phosphooxy-5-oxopentan-1-yl)-L-glutamine + NADPH + H(+) [RHEA:41948]
  [amino-group carrier protein]-C-terminal-gamma-(L-glutamyl-5-semialdehyde)-L-glutamate + phosphate + NADP(+) = [amino-group carrier protein]-C-terminal-gamma-(5-phospho-L-glutamyl)-L-glutamate + NADPH + H(+) [RHEA:52668]
  Location: Cytoplasm
  Evidence for the pathway: curator inference (PMID:12042311)
Step 4 of 5: [LysW]-aminoadipate semialdehyde/glutamate semialdehyde transaminase, gene lysJ (SSO0160), UniProt Q7SI94, EC 2.6.1.118, 2.6.1.124
  [amino-group carrier protein]-C-terminal-gamma-(L-lysyl)-L-glutamate + 2-oxoglutarate = [amino-group carrier protein]-C-terminal-N-(1-carboxy-5-oxopentan-1-yl)-L-glutamine + L-glutamate [RHEA:41952]
  [amino-group carrier protein]-C-terminal-gamma-(L-ornithyl)-L-glutamate + 2-oxoglutarate = [amino-group carrier protein]-C-terminal-gamma-(L-glutamyl-5-semialdehyde)-L-glutamate + L-glutamate [RHEA:52672]
  Cofactors: pyridoxal 5'-phosphate
  Location: Cytoplasm
  Function: Involved in both the arginine and lysine biosynthetic pathways.
  Evidence for the pathway: by sequence model
Step 5 of 5: [LysW]-lysine/[LysW]-ornithine hydrolase, gene lysK (SSO0162), UniProt Q980W5, EC 3.5.1.130, 3.5.1.132
  [amino-group carrier protein]-C-terminal-gamma-(L-lysyl)-L-glutamate + H2O = [amino-group carrier protein]-C-terminal-L-glutamate + L-lysine [RHEA:48684]
  [amino-group carrier protein]-C-terminal-gamma-(L-ornithyl)-L-glutamate + H2O = [amino-group carrier protein]-C-terminal-L-glutamate + L-ornithine [RHEA:52676]
  Cofactors: Zn(2+), Co(2+)
  Location: Cytoplasm
  Evidence for the pathway: by sequence model
